1-hexadecanoyl-N-(acetyl)-sphing-4-enine (cpd40675) in ModelSEED biochemistry

formula C36H69NO4, charge 0; SMILES CCCCCCCCCCCCC/C=C/[C@@H](O)[C@H](COC(=O)CCCCCCCCCCCCCCC)NC(C)=O; InChIKey YHEINVWEQIWYCT-LQSBSTQLSA-N

Synonyms: (2S,3R,4E)-2-acetamido-3-hydroxyoctadec-4-en-1-yl hexadecanoate; (2S,3R,4E)-2-acetamido-3-hydroxyoctadec-4-en-1-yl palmitate; 1-16:0-NAS; 1-O-hexadecanoyl-N-acetylsphingosine; 1-palmitoyl-N-acetylsphingosine

ChEBI 76077

Formed in:
- 1-Hexadecanoyl-2-(9Z-octadecenoyl)-sn-glycero-3-phosphocholine + N-(acetyl)-sphing-4-enine <=> 2-(9Z-octadecenoyl)-sn-glycero-3-phosphocholine + 1-hexadecanoyl-N-(acetyl)-sphing-4-enine (rxn50870)
- N-(acetyl)-sphing-4-enine + 1-(9Z-octadecenoyl)-2-hexadecanoyl-sn-glycero-3-phosphocholine <=> 1-Oleoylglycerophosphocholine + 1-hexadecanoyl-N-(acetyl)-sphing-4-enine (rxn50871)
- N-(acetyl)-sphing-4-enine + 1-hexadecanoyl-2-(5Z,8Z,11Z,14Z-eicosatetraenoyl)-sn-glycero-3-phosphocholine <=> 1-hexadecanoyl-N-(acetyl)-sphing-4-enine + 2-(5Z,8Z,11Z,14Z)-eicosatetraenoyl-sn-glycero-3-phosphocholine (rxn50874)
- 1-16:0-2-18:2-phosphatidylcholine + N-(acetyl)-sphing-4-enine <=> 1-hexadecanoyl-N-(acetyl)-sphing-4-enine + 2-(9Z,12Z-octadecadienoyl)-sn-glycero-3-phosphocholine (rxn50883)
- N-(acetyl)-sphing-4-enine + 1-hexadecanoyl-2-(4Z,7Z,10Z,13Z,16Z,19Z-docosahexaenoyl)-sn-glycero-3-phosphocholine <=> 1-hexadecanoyl-N-(acetyl)-sphing-4-enine + 2-(4Z,7Z,10Z,13Z,16Z,19Z-docosahexaenoyl)-sn-glycero-3-phosphocholine (rxn50884)
- 1-Hexadecanoyl-2-(9Z-octadecenoyl)-sn-glycero-3-phosphoethanolamine + N-(acetyl)-sphing-4-enine <=> 1-hexadecanoyl-N-(acetyl)-sphing-4-enine + 2-(9Z-octadecenoyl)-sn-glycero-3-phosphoethanolamine (rxn50887)
- 1-16:0-2-18:2-phosphatidylethanolamine + N-(acetyl)-sphing-4-enine <=> 1-hexadecanoyl-N-(acetyl)-sphing-4-enine + 2-(9Z,12Z)-octadecadienoyl-sn-glycero-3-phosphoethanolamine (rxn50888)
- N-(acetyl)-sphing-4-enine + 1-hexadecanoyl-2-(5Z,8Z,11Z,14Z-eicosatetraenoyl)-sn-glycero-3-phosphoethanolamine <=> 1-hexadecanoyl-N-(acetyl)-sphing-4-enine + 2-(5Z,8Z,11Z,14Z)-eicosatetraenoyl-sn-glycero-3-phosphoethanolamine (rxn50891)
- N-(acetyl)-sphing-4-enine + 1-hexadecanoyl-2-nonadioyl-sn-glycero-3-phosphocholine <=> 2-nonadioyl-sn-glycero-3-phosphocholine + 1-hexadecanoyl-N-(acetyl)-sphing-4-enine (rxn55262)